Pathway: protoporphyrin-IX biosynthesis
Organism: Caldicellulosiruptor saccharolyticus (strain ATCC 43494 / DSM 8903 / Tp8T 6331)

Class: Porphyrin-containing compound metabolism

Sub-pathway: 5-aminolevulinate from L-glutamyl-tRNA(Glu)
Step 1 of 2: Glutamyl-tRNA reductase, gene hemA (Csac_1649), UniProt A4XK04, EC 1.2.1.70
  (S)-4-amino-5-oxopentanoate + tRNA(Glu) + NADP(+) = L-glutamyl-tRNA(Glu) + NADPH + H(+) [RHEA:12344]
  Evidence for the pathway: by sequence model
Step 2 of 2: Glutamate-1-semialdehyde 2,1-aminomutase, gene hemL (Csac_1654), UniProt A4XK09, EC 5.4.3.8
  (S)-4-amino-5-oxopentanoate = 5-aminolevulinate [RHEA:14265]
  Cofactors: pyridoxal 5'-phosphate
  Location: Cytoplasm
  Evidence for the pathway: by sequence model

Sub-pathway: coproporphyrinogen-III from 5-aminolevulinate
Step 2 of 4: Porphobilinogen deaminase, gene hemC (Csac_1651), UniProt A4XK06, EC 2.5.1.61
  4 porphobilinogen + H2O = hydroxymethylbilane + 4 NH4(+) [RHEA:13185]
  Cofactors: dipyrromethane
  Function: Tetrapolymerization of the monopyrrole PBG into the hydroxymethylbilane pre-uroporphyrinogen in several discrete steps.
  Evidence for the pathway: by sequence model
